butyloxycarbonyl-aspartyl-fluoromethyl ketone
Rattus norvegicus, Comparative Toxicogenomics Database, MeSH C417985

Effects on cell and tissue processes:
- [butyloxycarbonyl-aspartyl-fluoromethyl ketone co-treated with N-(oxo-5,6-dihydrophenanthridin-2-yl)-N,N-dimethylacetamide hydrochloride] inhibits the reaction [Methylnitronitrosoguanidine results in increased cell death], in Embryo, Mammalian, Cerebral Cortex, Microglia, Cells, Cultured (PMID 24476502)
- butyloxycarbonyl-aspartyl-fluoromethyl ketone promotes the reaction [N-(oxo-5,6-dihydrophenanthridin-2-yl)-N,N-dimethylacetamide hydrochloride inhibits the reaction [Methylnitronitrosoguanidine results in decreased cellular metabolic process]], in Embryo, Mammalian, Cerebral Cortex, Microglia, Cells, Cultured (PMID 24476502)
